# ANGPTL8 (angiopoietin like 8)

Organism: Homo sapiens
Source: PhosphoSitePlus regulatory sites

Modified sites with a known effect (2):
- S94 phosphorylation: AAQELRAsLLETQME | function: phosphorylation | note: enhances Akt phosphorylation, regulates signaling pathway AKT-GSK3 ?/-FoxO1 through Akt phosphorylation | PMID 32344005
- T98 phosphorylation: LRASLLEtQMEEDIL | function: phosphorylation | note: enhances Akt phosphorylation, regulates signaling pathway AKT-GSK3 ?/-FoxO1 through Akt phosphorylation | PMID 32344005

Protein type: Secreted; Secreted, signal peptide
UniProt: Q6UXH0
